MAU2
Organism: Homo sapiens
Identifier: Q9Y6X3
Protein name: MAU2 chromatid cohesion factor homolog

Regulation collected from pathway and interaction resources:
1. E2F4 (Transcription factor E2F4) regulates transcription of MAU2 [HTRIdb, JASPAR, PAZAR, DoRothEA confidence C; PMID 17531812]
2. Binding partners, no direction known: NIPBL [DIP, HINT, IntAct, Lit-BM-17; PMID 16802858, 21934712, 26496610, 28167679]

Intercellular roles and location: intracellular